superpathway of nicotine biosynthesis

Organisms with evidence: Escherichia coli str. K-12 substr. MG1655, Arabidopsis thaliana, Nicotiana tabacum, Homo sapiens, Nicotiana rustica, Saccharomyces cerevisiae, Hyoscyamus albus, Solanum tuberosum
Source: MetaCyc
The source copy stores no step order; order and directions below are inferred from shared metabolites.

Steps:
1. L-aspartate + oxygen => H+ + 2-iminosuccinate + hydrogen peroxide (EC 1.4.3.16; L-ASPARTATE-OXID-RXN)
   enzyme: L-aspartate oxidase [Escherichia coli], encoded by nadB (b2574); cofactors: FAD; inhibited by 2-iminosuccinate, NAD+ (competitive), cibacron blue 3GA (noncompetitive), meso-tartrate (competitive); located in cytosol
   enzyme: L-aspartate oxidase, gene not recorded; inhibited by NAD+
   enzyme: L-aspartate oxidase, gene not recorded
   enzyme: L-aspartate oxidase [Arabidopsis thaliana], encoded by At5g14760; located in chloroplast
2. 2-iminosuccinate + glycerone phosphate => quinolinate + 2 H2O + phosphate (EC 2.5.1.72; QUINOLINATE-SYNTHA-RXN)
   enzyme: quinolinate synthase, gene not recorded
   enzyme: quinolinate synthase [Escherichia coli], encoded by nadA (b0750); cofactors: a [4Fe-4S] iron-sulfur cluster; inhibited by oxygen; located in cytosol
   enzyme: quinolinate synthase [Arabidopsis thaliana], encoded by At5g50210; located in chloroplast
3. 5-phospho-α-D-ribose 1-diphosphate + quinolinate + 2 H+ => β-nicotinate D-ribonucleotide + diphosphate + CO2 (EC 2.4.2.19; QUINOPRIBOTRANS-RXN)
   enzyme: quinolinate phosphoribosyltransferase (decarboxylating) [Nicotiana tabacum], encoded by pTQPT1 (LOC107829122)
   enzyme: quinolinate phosphoribosyltransferase (decarboxylating), gene not recorded
   enzyme: quinolinate phosphoribosyltransferase (decarboxylating), gene not recorded (protein QPT subunit); activated by Mg2+; inhibited by picolinate
   enzyme: nicotinate-nucleotide pyrophosphorylase [Homo sapiens], encoded by QPRT (Q15274)
   enzyme: quinolinate phosphoribosyltransferase (decarboxylating) [Escherichia coli], encoded by nadC (b0109); cofactors: Mg2+; inhibited by phthalate (competitive), diphosphate (noncompetitive), β-nicotinate D-ribonucleotide (competitive), β-D-fructose 1,6-bisphosphate (competitive); located in cytosol
   enzyme: quinolinate phosphoribosyltransferase (decarboxylating) [Nicotiana rustica], encoded by pRQPT1 (Q9SMC1)
   enzyme: quinolinate phosphoribosyl transferase (decarboxylating) [Saccharomyces cerevisiae], encoded by BNA6 (YFR047C)
   enzyme: quinolinate phosphoribosyl transferase (decarboxylating) [Arabidopsis thaliana], encoded by At2g01350; located in chloroplast
4. β-nicotinate D-ribonucleotide + H2O => D-ribofuranose 5-phosphate + nicotinate + H+ (EC 3.2.2.M4; RXN-8444)
   enzyme: NaMN nucleosidase, gene not recorded
5. H+ + nicotinate + NADPH => 3,6-dihydronicotinate + NADP+ (RXN-13057)
   enzyme: nicotinate dehydrogenase, gene not recorded
6. 3,6-dihydronicotinate + 2 H+ => 1,2-dihydropyrimidine + CO2 (RXN-13058)
   enzyme: 3,6-dihydronicotinate decarboxylase, gene not recorded
7. S-adenosyl-L-methionine + putrescine => H+ + S-adenosyl-L-homocysteine + N-methylputrescine (EC 2.1.1.53; PUTRESCINE-N-METHYLTRANSFERASE-RXN)
   enzyme: putrescine N-methyltransferase, gene not recorded
   enzyme: putrescine N-methyltransferase, gene not recorded; inhibited by n-butylamine, cadaverine
   enzyme: putrescine N-methyltransferase, gene not recorded; inhibited by Mn2+, cyclohexylamine (competitive), Zn2+, S-adenosyl-L-homocysteine (competitive), 2-norbornanamine (competitive), Cu2+, S-adenosyl-L-homocysteine (noncompetitive), n-butylamine (competitive)
   enzyme: putrescine N-methyltransferase, gene not recorded; inhibited by Ag+, p-chloromercuribenzoate
   enzyme: putrescine N-methyltransferase [Hyoscyamus albus], encoded by PMT
   enzyme: putrescine N-methyltransferase [Nicotiana tabacum], encoded by PMT
   enzyme: putrescine N-methyltransferase [Solanum tuberosum], encoded by PMT1
8. N-methylputrescine + H2O + oxygen => N-methylaminobutanal + ammonium + hydrogen peroxide (EC 1.4.3.22; RXN-8244)
   enzyme: N-methylputrescine oxidase, gene not recorded
   enzyme: N-methylputrescine oxidase, gene not recorded (protein diamine oxidase); cofactors: pyrroloquinoline quinone, Cu2+; inhibited by Cu2+, Hg2+, N-methylpropylamine, Cd2+, N-methylbutylamine, potassium cyanide, p-chloromercuriphenylsulfonate
9. N-methylaminobutanal => N-methyl-Δ1-pyrrolinium cation + H2O (RXN-8246; spontaneous)
10. 1,2-dihydropyrimidine + N-methyl-Δ1-pyrrolinium cation => 3,6-dihydronicotine + H+ (RXN-13059)
   enzyme: 3,6-dihydroxynicotinate synthase, gene not recorded
   follows step 6
11. 3,6-dihydronicotine + NADP+ => (S)-nicotine + NADPH + H+ (EC 1.1.1.-; RXN-13060)
   enzyme: nicotine dehydrogenase, gene not recorded
12. (S)-nicotine + a reduced [NADPH-hemoprotein reductase] + oxygen => nornicotine + an oxidized [NADPH-hemoprotein reductase] + H2O + formaldehyde (EC 1.14.14.-; RXN-8248)
   enzyme: nicotine demethylase [Nicotiana tabacum], encoded by CYP82E4v1 (LOC107819427)

Genes (13): nadB, At5g14760, nadA, At5g50210, pTQPT1, QPRT, nadC, pRQPT1, BNA6, At2g01350, PMT, PMT1, CYP82E4v1

Identifier: PWY-7342
Pathway class: Pyrrolidine, Piperidine and Pyridine Alkaloid Biosynthesis
Sub-pathways: nicotine biosynthesis; 1-methylpyrrolinium biosynthesis
Expected taxonomic range: Solanaceae
Expected taxonomic range: Solanaceae
